NEURL1 (Homo sapiens): relations recorded in Comparative Toxicogenomics Database
Gene-to-gene relations here were derived automatically, often by joining two papers through a shared chemical. They need not mean that one gene acts on the other.

NEURL1 has its state changed by AQP7 [PMID 11972053, 32406909]; AQP9 [PMID 11972053, 19341753, 32406909]; AS3MT [PMID 28537708, 32406909]; CTSL [PMID 23968587, 32406909]; GSTO1 [PMID 16930657, 32406909]; PNP [PMID 12928150, 19248796, 32406909]; SLCO1B1 [PMID 16479312, 32406909].
NEURL1 is affected by (+)-catechin [PMID 24763279]; 17beta-estradiol [PMID 31614463]; CGP 52608 [PMID 28238834]; Diallyl sulfide [PMID 36758788]; N(alpha)-methyl-L-tryptophan [PMID 31054353]; acrylamide [PMID 32763439]; all-trans-retinoic acid [PMID 23724009]; arsenite(3-) [PMID 32406909]; butanal [PMID 26079696]; diallyl disulfide [PMID 36758788]; disodium selenite [PMID 18175754]; mifepristone [PMID 17584828]; sodium arsenite [PMID 28589171, 34032870]; sunitinib [PMID 31533062]; testosterone enanthate [PMID 17440010]; valproic acid [PMID 29154799].
NEURL1 is in a complex with G3BP1; RORA.